Reaction: NAD+ + 1-Nonanol <-> NADH + H+ + Nonanal (SABIO-RK)
MetaNetX Reaction: MNXR131477

Homo sapiens: alcohol dehydrogenase (EC 1.1.1.1), ADH5 (P11766). Source: Hydrophobic anion activation of human liver chi chi alcohol dehydrogenase (PMID 2043614).
  1-Nonanol + NAD+ => Nonanal + NADH + H+; tissue liver; cofactor Zn2+; rate law Michaelis-Menten; pH 10, 25 °C; kcat 0.8833 s^-1, concentration(NAD+) 0.0025 M, kcat/Km(1-Nonanol) 3350 M^-1 s^-1, Km(1-Nonanol) 0.00027 M